A compound

## Properties
* Formula: C30H50O2
* Exact mass: 442.3811
* Mol weight: 442.7168

## Reactions
* this compound <=> Pre-alpha-onocerin (R11867, EC 5.4.99.65)

## Classification
* Lipids > PR  Prenol lipids > PR01 Isoprenoids > PR0106 C30 isoprenoids (triterpenes) > PR010601 Acyclic triterpenoids

The compound described above: (3S,22S)-2,3:22,23-Diepoxy-2,3,22,23-tetrahydrosqualene
KEGG compound C21732
Also called: 2,3,22,23-Dioxidosqualene

## Cross-references
* PubChem: 350078309
* LIPIDMAPS: LMPR0106010038
